Organism: Vibrio vulnificus (strain YJ016)

Sub-pathway: L-isoleucine from 2-oxobutanoate
Step 2 of 4: Ketol-acid reductoisomerase (NADP(+)), gene ilvC (VV0035), UniProt Q7MQH3, EC 1.1.1.86
  (2R)-2,3-dihydroxy-3-methylbutanoate + NADP(+) = (2S)-2-acetolactate + NADPH + H(+) [RHEA:22068]
  (2R,3R)-2,3-dihydroxy-3-methylpentanoate + NADP(+) = (S)-2-ethyl-2-hydroxy-3-oxobutanoate + NADPH + H(+) [RHEA:13493]
  Cofactors: Mg(2+)
  Evidence for the pathway: by sequence model
Step 3 of 4: Dihydroxy-acid dehydratase, gene ilvD (VV3243), UniProt Q7MGI8, EC 4.2.1.9
  (2R)-2,3-dihydroxy-3-methylbutanoate => 3-methyl-2-oxobutanoate + H2O [RHEA:24809]
  (2R,3R)-2,3-dihydroxy-3-methylpentanoate => (S)-3-methyl-2-oxopentanoate + H2O [RHEA:27694]
  Cofactors: [2Fe-2S] cluster, Mg(2+)
  Evidence for the pathway: by sequence model

Pathway: L-isoleucine biosynthesis (amino-acid biosynthesis) in Vibrio vulnificus (strain YJ016).
